EC 2.4.1.17: glucuronosyltransferase (BRENDA) (part 4 of 18)

Wooster, R.; Sutherland, L.; Ebner, T.; Clarke, D.; Da Cruz, E.; Silva, O.; Burchell, B. Cloning and stable expression of a new member of the human liver phenol/bilirubin: UDP-glucuronosyltransferase cDNA family (1991), Biochem. J., 278, 465-469.
Organisms: Homo sapiens
Substrates and products: 36 substrates for HGT2B7H and HGT2B7Y. HGT2B7 glucuronidates both hydroxyl and carboxyl functions of bile acids, retinols and hydroxylated fatty acids; specificity of cloned human isozymes
Source tissue: liver
Molecular weight: 55000-56000 Da (phenol-UDPGT)
Cloning: transiently expressed in COS-7 cells and stably expressed in V-79 Chinese hamster lung fibroblasts. 7 human liver UDG-GT cDNA clones isolated

Yamashita, A.; Watanabe, M.; Tonegawa, T.; Sugiura, T.; Waku, K. Acyl-CoA binding and acylation of UDP-glucuronosyltransferase isoforms of rat liver: their effect on enzyme activity (1995), Biochem. J., 312, 301-308.
Organisms: Rattus norvegicus
Substrates and products: androsterone + UDPglucuronate -> UDP + androsterone O-glucuronide; testosterone + UDPglucuronate -> UDP + testosterone O-glucuronide
Localisation: microsome
Source tissue: liver
Subunits: x * 50000, Wistar strain; x * 53000, Wistar strain; all values determined by SDS-PAGE
Molecular weight: 50000 Da (x * 50000, Wistar strain); 53000 Da (x * 53000, Wistar strain)
Purification: Wistar strain purified from microsomes by solubilization with CHAPS, and sequential chromatography on Red-Toyopearl, hydroxyapatite, heparin-Toyopearl and UDP-hexanolamine-agarose

King, C.D.; Green, M.D.; Rios, G.R.; Coffman, B.L.; Owens, I.S.; Bishop, W.P.; Tephly, T.R. The glucuronidation of exogenous and endogenous compounds by stably expressed rat and human UDP-glucuronosyltransferase 1.1 (1996), Arch. Biochem. Biophys., 332, 92-100.
Organisms: Homo sapiens, Rattus norvegicus
Natural substrates and products: bilirubin + UDPglucuronate -> UDP + bilirubin O-glucuronide [Homo sapiens, Rattus norvegicus]; certain endogenous estrogens glucuronidated by UGT1.1 at 3-hydroxyl group of the A ring of steroids [Homo sapiens, Rattus norvegicus]
Substrates and products: anthraflavic acid + UDPglucuronate -> UDP + ? [Homo sapiens, Rattus norvegicus]; apigenin + UDPglucuronate -> UDP + apigenin O-glucuronide [Homo sapiens, Rattus norvegicus]; bilirubin + UDPglucuronate -> bilirubin monoglucuronoside + bilirubin diglucuronoside + UDP [Homo sapiens, Rattus norvegicus]; buprenorphine + UDPglucuronate -> UDP + buprenorphine O-glucuronide [Homo sapiens, Rattus norvegicus]; digitoxigenin + UDPglucuronate -> UDP + digitoxigenin O-glucuronide [Rattus norvegicus]; 36 substrates for HGT2B7H and HGT2B7Y. HGT2B7 glucuronidates both hydroxyl and carboxyl functions of bile acids, retinols and hydroxylated fatty acids [Homo sapiens]; simple planar phenols, anthraquinones and opioid compounds glucuronidated by UGT1.1, aliphatic and monoterpenoid alcohols and amines not glucuronidated [Homo sapiens, Rattus norvegicus]; phenolphthalein + UDPglucuronate -> UDP + phenolphthalein O-glucuronide [Rattus norvegicus]; quercetin + UDPglucuronate -> UDP + quercetin O-glucuronide [Homo sapiens, Rattus norvegicus]
KM: 0.014 mM for bilirubin (apparent Km for UGT1.1) [Homo sapiens]
Localisation: endoplasmic reticulum [Homo sapiens, Rattus norvegicus]; nuclear membrane [Homo sapiens]

Mojarrabi, B.; Butler, R.; Mackenzie, P.I. cDNA cloning and characterization of the human UDP glucuronosyltransferase, UGT1A3 (1996), Biochem. Biophys. Res. Commun., 225, 785-790.
Organisms: Homo sapiens
Protein: overview
Substrates and products: 12-hydroxybenzo[a]pyrene + UDP-glucuronate -> UDP + benzo[a]pyren-12-yl-beta-D-glucuronide (glucuronidated by UGT1A3, inactive towards benz[a]pyrene trans 4,5 and 7,8 dihydrodiols); 2-hydroxyestrone + UDPglucuronate -> 2-hydroxyestrone 2-O-glucuronide + UDP (glucuronidated by UGT1A3 and HGT1A9); 5-hydroxybenzo[a]pyrene + UDPglucuronate -> UDP + 5-hydroxybenzo[a]pyrene O-glucuronide (glucuronidated by UGT1A3); estriol + UDPglucuronate -> UDP + estriol-16 alpha-glucuronide (UGT1A3 inactive); estrone + UDPglucuronate -> UDP + estrone 3-O-glucuronide (glucuronidated by UGT1A3 and HGT1A9); 36 substrates for HGT2B7H and HGT2B7Y. HGT2B7 glucuronidates both hydroxyl and carboxyl functions of bile acids, retinols and hydroxylated fatty acids; UGT1A3 inactive towards 4-hydroxyestrone and 16 alpha-hydroxyestrone; N-hydroxy-2-acetylaminofluorene + UDPglucuronate -> UDP + N-hydroxy-2-acetylaminofluorene O-glucuronide (glucuronidated by UGT1A3 in preference to the ring-hydroxylated derivatives)
Localisation: endoplasmic reticulum
Source tissue: colon; liver
Cloning: UGT1A3 expressed in COS-7 cells

Bruck, M.; Li, Q.; Lamb, J.G.; Tukey, R.H. Characterization of rabbit UDP-glucuronosyltransferase UGT1A7: tertiary amine glucuronidation is catalyzed by UGT1A7 and UGT1A4 (1997), Arch. Biochem. Biophys., 344, 357-364.
Organisms: Oryctolagus cuniculus
Protein: rabbit
Substrates and products: 4-hydroxybiphenyl + UDPglucuronate -> UDP + 4-hydroxybiphenyl 4-O-beta-D-glucuronide (conjugated by UGT1A71 but not by UGT1A61); 4-hydroxyestrone + UDP-glucuronate -> UDP + 4-hydroxyestrone 4-O-glucuronide (conjugated by UGT1A71 but not by UGT1A61); 4-n-octylgallate + UDPglucuronate -> UDP + 4-n-octylgallate 3-O-glucuronide (highly specific for UGT1A71); 4-nitrophenol + UDP-glucuronate -> 4-nitrophenyl beta-D-glucuronide + UDP; bilirubin + UDPglucuronate -> bilirubin monoglucuronoside + bilirubin diglucuronoside + UDP (UGT1A61: no activity); estradiol-17beta + UDPglucuronate -> estradiol-17beta-3-monoglucuronide + UDP (UGT1A61 no activity); estrone + UDPglucuronate -> UDP + estrone 3-O-glucuronide (UGT1A61 inactive); imipramine + UDPglucuronate -> UDP + ? (conjugated by UGT1A7 but not by UGT1A4); tertiary amines give quaternary ammonium glucuronides when conjugated by UGT1A7 but not by UGT1A4
KM: 0.037 mM for imipramine (UGT1A41); 0.14 mM for imipramine (UGT1A71)
Specific activity: activities of 14 substrates for UGTA1A7 and UGTA1A6
Source tissue: liver
Cloning: UGT1A71, UGT1a6 and UGT1A4 expressed in COS-1 cells

Green, M.D.; Belanger, G.; Hum, D.W.; Belanger, A.; Tephly, T.R. Glucuronidation of opioids, carboxylic acid-containing drugs, and hydroxylated xenobiotics catalyzed by expressed monkey UDP-glucuronosyltransferase 2B9 protein (1997), Drug Metab. Dispos., 25, 1389-1394.
Organisms: Homo sapiens, Macaca fascicularis
Protein: cynomolgus monkey [Macaca fascicularis]
Substrates and products: androsterone + UDPglucuronate -> UDP + androsterone O-glucuronide [Homo sapiens, Macaca fascicularis]; borneol + UDPglucuronate -> UDP + borneol O-glucuronide [Homo sapiens]; borneol + UDPglucuronate -> UDP + borneol O-glucuronide (other 7 monoterpenoid alcohols show substrate activity with UGT2B9) [Macaca fascicularis]; buprenorphine + UDPglucuronate -> UDP + buprenorphine O-glucuronide [Homo sapiens, Macaca fascicularis]; clofibrate + UDPglucuronate -> UDP + ? [Macaca fascicularis]; clofibrate + UDPglucuronate -> UDP + ? (glucuronidated by UGT2B7) [Homo sapiens]; codeine + UDP-glucuronate -> codeine beta-D-glucuronide + UDP [Macaca fascicularis]; dihydromorphine + UDPglucuronate -> UDP + dihydromorphine O-glucuronide [Macaca fascicularis]; dihydromorphone + UDPglucuronate -> UDP + dihydromorphone O-glucuronide [Macaca fascicularis]; dihydrotestosterone + UDPglucuronate -> UDP + dihydrotestosterone O-glucuronide [Macaca fascicularis]; hyodeoxycholic acid + UDPglucuronate -> UDP + hyodeoxycholic acid O-glucuronide [Homo sapiens]; hyodeoxycholic acid + UDPglucuronate -> UDP + hyodeoxycholic acid O-glucuronide (UGT2B9 glucuronidates hyodeoxycholate) [Macaca fascicularis]; ibuprofen + UDPglucuronate -> UDP + ? [Homo sapiens]; ibuprofen + UDPglucuronate -> UDP + ? (R and S isomers tested separately) [Macaca fascicularis]; morphine + UDP-glucuronate -> UDP + morphine 3,6-diglucuronide [Homo sapiens]; morphine + UDP-glucuronate -> UDP + morphine 3,6-diglucuronide (3 and 6-glucuronide formation with UGT2B9, other 9 morphian opioids can act as substrates) [Macaca fascicularis]; nalorphine + UDPglucuronate -> UDP + nalorphine O-glucuronate [Macaca fascicularis]; naloxone + UDPglucuronate -> UDP + naloxone O-glucuronide [Macaca fascicularis]; naltrexone + UDPglucuronate -> UDP + naltrexone O-glucuronide [Macaca fascicularis]; oxymorphone + UDPglucuronate -> UDP + oxymorphone O-glucuronide [Macaca fascicularis]; profen + UDPglucuronate -> UDP + ? [Macaca fascicularis]; profen + UDPglucuronate -> UDP + ? (glucuronidated by UGT2B7) [Homo sapiens]; testosterone + UDPglucuronate -> UDP + testosterone O-glucuronide (other 17 hydroxylated androgens tested) [Macaca fascicularis]; valproic acid + UDPglucuronate -> UDP + ? [Macaca fascicularis]; valproic acid + UDPglucuronate -> UDP + ? (glucuronidated by UGT2B7) [Homo sapiens]
KM: 0.045 mM for naloxone (apparent Km for UGT1B9) [Macaca fascicularis]; 0.048 mM for naloxone (apparent Km for UGT1B9, second determination) [Macaca fascicularis]; 0.05 mM for Naltrexone (apparent Km for UGT1B9) [Macaca fascicularis]; 0.06 mM for nalorphine (apparent Km for UGT1B9) [Macaca fascicularis]; 0.065 mM for nalorphine (apparent Km for UGT1B9, second determination) [Macaca fascicularis]; 0.067 mM for Naltrexone (apparent Km for UGT1B9, second determination) [Macaca fascicularis]; 0.156 mM for codeine (apparent Km for UGT1B9, second determination) [Macaca fascicularis]; 0.239 mM for codeine (apparent Km for UGT1B9) [Macaca fascicularis]; 0.33 mM for morphine (apparent Km for UGT1B9, formation of 3-glucuronide) [Macaca fascicularis]; 0.702 mM for oxymorphone (apparent Km for UGT1B9) [Macaca fascicularis]; 0.775 mM for oxymorphone (apparent Km for UGT1B9, second determination) [Macaca fascicularis]; 0.98 mM for dihydromorphine (apparent Km for UGT1B9) [Macaca fascicularis]; 1.39 mM for dihydromorphone (apparent Km for UGT1B9) [Macaca fascicularis]
Localisation: endoplasmic reticulum [Homo sapiens]

Meech, R.; Mackenzie, P.I. Structure and function of uridine diphosphate glucuronosyltransferases (1997), Clin. Exp. Pharmacol. Physiol., 24, 907-915.
Organisms: Rattus norvegicus
Localisation: endoplasmic reticulum membrane

Cheng, Z.; Rios, G.R.; King, C.D.; Coffman, B.L.; Green, M.D.; Mojarrabi, B.; Mackenzie, P.I.; Tephly, T.R. Glucuronidation of catechol estrogens by expressed human UDP-glucuronosyltransferases (UGTs) 1A1, 1A3, and 2B7 (1998), Toxicol. Sci., 45, 52-57.
Organisms: Homo sapiens
Substrates and products: 2-hydroxyestradiol + UDPglucuronate -> UDP + 2-hydroxyestradiol O-glucuronide; 2-hydroxyestrone + UDPglucuronate -> 2-hydroxyestrone 2-O-glucuronide + UDP; 4-hydroxyestradiol + UDPglucuronate -> UDP + 4-hydroxyestradiol O-glucuronide; 4-hydroxyestrone + UDP-glucuronate -> UDP + 4-hydroxyestrone 4-O-glucuronide
Inhibitors (-): 2-hydroxyestradiol (inhibits 4-hydroxyestradiol glucuronidation catalyzed by UGT2B7Y); 4-hydroxyestradiol (inhibits 2-hydroxyestradiol glucuronidation catalyzed by UGT1A1); flunitrazepam (competitive inhibition of estrogen and buprenorphine catalyzed by UGT1A1 and UGT2B7Y, not inhibition of UGT1A3); norepinephrine does not inhibit UGT2B7Y, UGT1A1 nor UGT1A3
Ki: 0.022 mM for flunitrazepam (inhibition of 2-hydroxyestrone glucuronidation catalyzed by UGT1A3); 0.03 mM for flunitrazepam (inhibition of 2-hydroxyestradiol glucuronidation catalyzed by UGT1A3); 0.047 mM for flunitrazepam (inhibition of nalorphine glucuronidation catalyzed by UGT2B7Y); 0.052 mM for flunitrazepam (inhibition of 4-hydroxyestrone glucuronidation catalyzed by UGT2B7Y); 0.061 mM for flunitrazepam (inhibition of 4-hydroxyestradiol glucuronidation catalyzed by UGT2B7Y); 0.093 mM for flunitrazepam (inhibition of buprenorphine glucuronidation catalyzed by UGT2B7Y); 0.206 mM for flunitrazepam (inhibition of buprenorphine glucuronidation catalyzed by UGT1A1); 0.402 mM for flunitrazepam (inhibition of 2-hydroxyestradiol glucuronidation catalyzed by UGT1A1); 0.808 mM for flunitrazepam (inhibition of 2-hydroxyestrone glucuronidation catalyzed by UGT1A1)
KM: 0.006 mM for 4-hydroxyestradiol (apparent Km on expressed UGT1A1, 2 mM UDP glucuronic acid); 0.007 mM for 4-hydroxyestradiol (apparent Km on expressed UGT2B7Y, 2 mM UDP glucuronic acid); 0.014 mM for 2-hydroxyestradiol (apparent Km on expressed UGT2B7Y, 2 mM UDP glucuronic acid); 0.016 mM for 4-hydroxyestrone (apparent Km on expressed UGT2B7Y, 2 mM UDP glucuronic acid); 0.019 mM for 4-hydroxyestrone (apparent Km on expressed UGT1A1, 2 mM UDP glucuronic acid); 0.024 mM for 2-hydroxyestrone (apparent Km on expressed UGT1A3, 2 mM UDP glucuronic acid); 0.026 mM for 2-hydroxyestrone (apparent Km on expressed UGT1A1, 2 mM UDP glucuronic acid); 0.026 mM for 2-hydroxyestradiol (apparent Km on expressed UGT1A3, 2 mM UDP glucuronic acid); 0.027 mM for 2-hydroxyestradiol (apparent Km on expressed UGT1A1, 2 mM UDP glucuronic acid); 0.038 mM for 4-hydroxyestradiol (apparent Km on expressed UGT1A3, 2 mM UDP glucuronic acid); 0.053 mM for 4-hydroxyestrone (apparent Km on expressed UGT1A3, 2 mM UDP glucuronic acid); 0.066 mM for 2-hydroxyestrone (apparent Km on expressed UGT2B7Y, 2 mM UDP glucuronic acid)
Localisation: nuclear membrane
Source tissue: liver
Cloning: expressed in HK293 cells

Barbier, O.; Belanger, A.; Hum, D.W. Cloning and characterization of a simian UDP-glucuronosyltransferase enzyme UGT2B20, a novel C19 steroid-conjugating protein (1999), Biochem. J., 337, 567-574.
Organisms: Homo sapiens, Macaca fascicularis
Protein: cynomolgus monkey [Macaca fascicularis]
Substrates and products: 1-naphthol + UDP-glucuronate -> naphth-1-yl-beta-D-glucuronide + UDP [Homo sapiens, Macaca fascicularis]; 2-methoxy-4-(2-propenyl)phenol + UDPglucuronate -> UDP + 2-methoxy-4-(2-propenyl)phenylglucuronide [Macaca fascicularis]; 4-methylumbelliferone + UDP-glucuronate -> UDP + 4-methylumbelliferyl-7-O-beta-D-glucuronide [Homo sapiens, Macaca fascicularis]; 4-nitrophenol + UDP-glucuronate -> 4-nitrophenyl beta-D-glucuronide + UDP [Homo sapiens, Macaca fascicularis]; 5alpha-androstane-3alpha,17beta-diol + UDP-glucuronate -> UDP + 5alpha-androstane-3alpha,17beta-diol O-glucuronide [Homo sapiens, Macaca fascicularis]; 5beta-androstane-3alpha,17beta-diol + UDP-glucuronate -> UDP + 5beta-androstane-3alpha,17beta-diol O-glucuronide [Macaca fascicularis]; androstane-3alpha,17beta diol + UDPglucuronate -> UDP + androstane-3alpha,17beta diol O-glucuronide [Macaca fascicularis]; scopoletin + UDPglucuronate -> UDP + scopoletin O-glucuronide [Homo sapiens, Macaca fascicularis]; testosterone + UDPglucuronate -> UDP + testosterone O-glucuronide [Macaca fascicularis]; troglitazone + UDPglucuronate -> UDP + troglitazone 6-O-glucuronide [Homo sapiens]; UDP-alpha-D-glucuronate + biphenyl-4,4'-diol -> UDP + 4'-hydroxybiphenyl-4-yl beta-D-glucopyranosiduronate [Macaca fascicularis]
KM: 0.0011 mM for androstane-3alpha,17beta diol (apparent Km for UGT2B20) [Macaca fascicularis]; 0.0023 mM for dihydrotestosterone (apparent Km for UGT2B20) [Macaca fascicularis]; 0.0046 mM for testosterone (apparent Km for UGT2B20) [Macaca fascicularis]
Localisation: microsome [Homo sapiens]
Source tissue: adrenal gland [Macaca fascicularis]; breast [Homo sapiens]; epididymis [Macaca fascicularis]; kidney [Homo sapiens, Macaca fascicularis]; liver [Homo sapiens, Macaca fascicularis]; mammary gland [Homo sapiens, Macaca fascicularis]; prostate gland [Homo sapiens, Macaca fascicularis]; small intestine [Homo sapiens, Macaca fascicularis]; testis [Homo sapiens]; vaginal epithelium [Macaca fascicularis]
pH optimum: 8 [Macaca fascicularis]
Temperature optimum: 35 °C [Macaca fascicularis]

Iwano, H.; Yokota, H.; Ohgiya, S.; Yuasa, A. The significance of amino acid residue Asp446 for enzymic stability of rat UDP-glucuronosyltransferase UGT1A6 (1999), Arch. Biochem. Biophys., 363, 116-120.
Organisms: Homo sapiens, Rattus norvegicus
Substrates and products: 1-naphthol + UDP-glucuronate -> naphth-1-yl-beta-D-glucuronide + UDP [Homo sapiens, Rattus norvegicus]
KM: 0.00246 mM for 1-naphthol (apparent Km for UGT1A6, 3mM UDP-glucuronic acid, mutants that retained activity shows similar Km values) [Rattus norvegicus]; 0.26 mM for UDP-glucuronic acid (apparent Km for UGT1A6, 50mM 1-naphthol, mutants that retained activity shows similar Km values) [Rattus norvegicus]
Localisation: endoplasmic reticulum [Homo sapiens, Rattus norvegicus]; microsome [Homo sapiens, Rattus norvegicus]
Variants: D446A (UGT1A6 activity retained for 1-naphthol nor UDP-glucuronic acid) [Rattus norvegicus]; D446E (UGT1A6 activity retained for 1-naphthol nor UDP-glucuronic acid) [Rattus norvegicus]; D446G (UGT1A6 activity not detected for 1-naphthol nor UDP-glucuronic acid) [Rattus norvegicus]; D446K (UGT1A6 activity not detected for 1-naphthol nor UDP-glucuronic acid) [Rattus norvegicus]; D446N (UGT1A6 activity retained for 1-naphthol nor UDP-glucuronic acid) [Rattus norvegicus]; D446q (UGT1A6 activity retained for 1-naphthol nor UDP-glucuronic acid) [Rattus norvegicus]; D446T (UGT1A6 activity retained for 1-naphthol nor UDP-glucuronic acid) [Rattus norvegicus]
Molecular weight: 54000 Da (UGT1A6 wild-type and all its mutants) [Rattus norvegicus]
pH stability: UGT1A6 mutants activity reduced at acidic pH [Rattus norvegicus]
Thermal stability: 37 °C (wild type UGT1A6 stable for 30 min, mutants inactives after preincubation) [Rattus norvegicus]
Cloning: expressed in yeast AH22 cells [Rattus norvegicus]

Jedlitschky, G.; Cassidy, A.J.; Sales, M.; Pratt, N.; Burchell, B. Cloning and characterization of a novel human olfactory UDP-glucuronosyltransferase (1999), Biochem. J., 340, 837-843.
Organisms: Homo sapiens
Substrates and products: anthraflavic acid + UDPglucuronate -> UDP + ? (3 and 7-hydroxyflavone also tested); borneol + UDPglucuronate -> UDP + borneol O-glucuronide (other 4 monoterpenoid tested on hUGT2A1); ibuprofen + UDPglucuronate -> UDP + ?; morphine + UDP-glucuronate -> UDP + morphine 3,6-diglucuronide; scopoletin + UDPglucuronate -> UDP + scopoletin O-glucuronide (other 3 coumarines show substrate activity on hUGT2A1); valproic acid + UDPglucuronate -> UDP + ?; vanillin + UDP-glucuronate -> UDP + vanillin O-glucuronide (other 7 phenolic compounds show substrate activity on hUGT2A1)
Localisation: microsome
Source tissue: olfactory cortex
Cloning: expressed in Chinese hamster V-79 cells

Little, J.M.; Lester, R.; Kuipers, F.; Vonk, R.; Mackenzie, P.I.; Drake, R.R.; Frame, L.; Radominska-Pandya, A. Variability of human hepatic UDP-glucuronosyltransferase activity (1999), Acta Biochim. Pol., 46, 351-363.
Organisms: Homo sapiens
Localisation: microsome

Radominska-Pandya, A.; Czernik, P.J.; Little, J.M.; Battaglia, E.; Mackenzie, P.I. Structural and functional studies of UDP-Glucuronosyltransferases (1999), Drug Metab. Rev., 31, 817-899.
Organisms: Homo sapiens, Rattus norvegicus
Protein: UGT1A6 (P19224) (overview) [Homo sapiens]
Natural substrates and products: wide variety of endogenous steroidal hormones, bile acids, retinoids and tyroid hormones glucuronidated by isozymes of UGT1A family [Homo sapiens]; steroid hormones, bile acids, all trans retinoic acids and fatty acids glucuronidated by isozymes of UGTB2 family [Homo sapiens]
Substrates and products: 2-hydroxyestradiol + UDPglucuronate -> UDP + 2-hydroxyestradiol O-glucuronide [Homo sapiens]; 2-hydroxyestrone + UDPglucuronate -> 2-hydroxyestrone 2-O-glucuronide + UDP [Homo sapiens]; 4-hydroxyestradiol + UDPglucuronate -> UDP + 4-hydroxyestradiol O-glucuronide [Homo sapiens]; 4-hydroxyestrone + UDP-glucuronate -> UDP + 4-hydroxyestrone 4-O-glucuronide [Homo sapiens]; 5alpha-androstane-3alpha,17beta-diol + UDP-glucuronate -> UDP + 5alpha-androstane-3alpha,17beta-diol O-glucuronide [Homo sapiens]; androsterone + UDPglucuronate -> UDP + androsterone O-glucuronide [Rattus norvegicus, Homo sapiens]; bilirubin + UDPglucuronate -> bilirubin monoglucuronoside + bilirubin diglucuronoside + UDP [Rattus norvegicus, Homo sapiens]; morphine + UDP-glucuronate -> UDP + morphine 3,6-diglucuronide [Rattus norvegicus, Homo sapiens]; scopoletin + UDPglucuronate -> UDP + scopoletin O-glucuronide [Homo sapiens]; testosterone + UDPglucuronate -> UDP + testosterone O-glucuronide [Rattus norvegicus]; UDP-D-glucuronate + androstane-3alpha,17beta-diol -> UDP + ? [Homo sapiens]
Inhibitors (-): Diethyldithiocarbamic acid sodium salt (irreversible inhibitor) [Rattus norvegicus]
KM: Km values for 31 xenobiotics reported [Homo sapiens]; 0.0066 mM for androsterone (apparent Km for UGT2B7) [Homo sapiens]; 0.01 mM for 4-hydroxyestradiol (apparent Km for UGT2B7) [Homo sapiens]; 0.01 mM for androsterone (apparent Km for UGT2B7(H)) [Homo sapiens]; 0.011 mM for hyodeoxycholic acid (apparent Km for UGT2B7(H)) [Homo sapiens]; 0.014 mM for 4-hydroxyestrone (apparent Km for UGT2B7) [Homo sapiens]; 0.016 mM for 5alpha-androstane-3alpha,17beta diol (apparent Km for UGT1A4) [Homo sapiens]; 0.021 mM for 2-hydroxyestrone (apparent Km for UGT1A3) [Homo sapiens]; 0.024 mM for bilirubin (apparent Km for UGT1A1) [Homo sapiens]; 0.024 mM for 2-hydroxyestrone (apparent Km for UGT1A1) [Homo sapiens]; 0.024 mM for 2-hydroxyestradiol (apparent Km for UGT1A3) [Homo sapiens]; 0.025 mM for 2-hydroxyestradiol (apparent Km for UGT1A1) [Homo sapiens]; 0.27 mM for hyodeoxycholic acid (apparent Km for UGT2B4) [Homo sapiens]
Localisation: endoplasmic reticulum [Rattus norvegicus, Homo sapiens]; endoplasmic reticulum membrane [Rattus norvegicus]; endoplasmic reticulum membrane (transmembrane protein with a lumenal domain consisting of about 95% of the polypeptide chain and a cytoplasmic domain of only 20 or so residues) [Homo sapiens]; microsome [Rattus norvegicus, Homo sapiens]; nuclear membrane [Homo sapiens]
Source tissue: adipose [Homo sapiens]; adrenal gland [Rattus norvegicus]; breast [Homo sapiens]; gall bladder [Homo sapiens]; gastrointestinal tract [Homo sapiens]; intestine [Homo sapiens]; kidney [Rattus norvegicus, Homo sapiens]; liver [Rattus norvegicus, Homo sapiens]; lung [Rattus norvegicus, Homo sapiens]; mammary gland [Homo sapiens]; prostate gland [Homo sapiens]; skin [Rattus norvegicus, Homo sapiens]; stomach [Homo sapiens]
Subunits: apparent homodimers and heterodimers of UGT2B1 and UGT1A6 [Homo sapiens]; all values determined by SDS-PAGE [Rattus norvegicus, Homo sapiens]
Cloning: different isozymes expressed in COS-7 [Homo sapiens]

Barbier, O.; Girard, C.; Breton, R.; Belanger, A.; Hum, D.W. N-Glycosylation and Residue 96 Are Involved in the Functional Properties of UDP-Glucuronosyltransferase Enzymes (2000), Biochemistry, 39, 11540-11552.
Organisms: Homo sapiens, Platyrrhini
Protein: UGT2B17 (O75795) [Homo sapiens]
KM: kinetic analysis of UGT2B15, UGT2B17 and UGT2B20 mutant proteins for 5 alpha-androstane-3alpha-17beta-diol, dihydrotestosterone and testosterone [Platyrrhini, Homo sapiens]
Specific activity: activities of wild-type and glycosylation mutant of UGT2B15 and UGT2B20 on 5alpha-androstane-3alpha-17beta-diol, dihydrotestosterone and testosterone [Platyrrhini, Homo sapiens]
Localisation: microsome [Platyrrhini, Homo sapiens]
Post-translational modification: glycoprotein (UGT2B7 UGT2B15, UGT2B17 and UGT2B20) [Platyrrhini, Homo sapiens]
Variants: I96R (UGT2B20 activity retained for 5alpha-androstane-3alpha-17beta-diol, dihydrotestosterone and testosterone) [Platyrrhini, Homo sapiens]; I96R/T98I (UGT2B20 activity retained for 5alpha-androstane-3alpha-17beta-diol, dihydrotestosterone and testosterone) [Platyrrhini, Homo sapiens]; I98T (UGT2B15 activity retained for 5alpha-androstane-3alpha-17beta-diol, dihydrotestosterone and testosterone) [Platyrrhini, Homo sapiens]; L93I (UGT2B20 activity retained for 5alpha-androstane-3alpha-17beta-diol, dihydrotestosterone and testosterone) [Platyrrhini, Homo sapiens]; R96I (UGT2B15 activity retained for 5alpha-androstane-3alpha-17beta-diol, dihydrotestosterone and testosterone) [Platyrrhini, Homo sapiens]; R96I/I98T (UGT2B15 activity retained for 5alpha-androstane-3alpha-17beta-diol, dihydrotestosterone and testosterone) [Platyrrhini, Homo sapiens]; S100G (UGT2B20 activity retained for 5alpha-androstane-3alpha-17beta-diol, dihydrotestosterone and testosterone) [Platyrrhini, Homo sapiens]; T98I (UGT2B20 activity retained for 5alpha-androstane-3alpha-17beta-diol, dihydrotestosterone and testosterone) [Platyrrhini, Homo sapiens]; T98I (UGT2B17 activity retained for 5alpha-androstane-3alpha-17beta-diol, dihydrotestosterone and testosterone) [Platyrrhini, Homo sapiens]

Yoshigae, Y.; Konno, K.; Takasaki, W.; Ikeda, T. Characterization of UDP-glucuronosyltransferases (UGTS) involved in the metabolism of troglitazone in rats and humans (2000), J. Toxicol. Sci., 25, 433-441.
Organisms: Homo sapiens, Rattus norvegicus, Rattus norvegicus Gunn, Rattus norvegicus Wistar
Protein: Wistar strain; Gunn strain [Rattus norvegicus]; Gunn strain [Rattus norvegicus Gunn]; Wistar strain [Rattus norvegicus Wistar]
Natural substrates and products: bilirubin + UDPglucuronate -> UDP + bilirubin O-glucuronide [Homo sapiens, Rattus norvegicus, Rattus norvegicus Gunn, Rattus norvegicus Wistar]
Substrates and products: troglitazone + UDPglucuronate -> UDP + troglitazone 6-O-glucuronide [Homo sapiens]; troglitazone + UDPglucuronate -> UDP + troglitazone 6-O-glucuronide (Gunn and Wistar strains) [Rattus norvegicus, Rattus norvegicus Gunn, Rattus norvegicus Wistar]
Inhibitors (-): androsterone (inhibition of glucuronidation of troglitazone catalyzed by isozymes of UGT2 family) [Homo sapiens]; androsterone (Gunn rat strain, competitive inhibition of troglitazone glucuronidation) [Rattus norvegicus]; menthol (Gunn rat, non-competitive inhibition of troglitazone glucuronidation) [Rattus norvegicus]; testosterone (inhibition of glucuronidation of troglitazone catalyzed by isozymes of UGT2 family, other 8 steroids tested on hUGT2A1) [Homo sapiens]; testosterone (Gunn rat, non-competitive inhibition of troglitazone glucuronidation) [Rattus norvegicus]; troglitazone (inhibition of bilirubin glucuronidation by UGT1A1) [Homo sapiens]
Ki: 0.009 mM for androsterone (Gunn rat, inhibition of troglitazone glucuronidation) [Rattus norvegicus]; 0.059 mM for testosterone (Gunn rat, inhibition of troglitazone glucuronidation) [Rattus norvegicus]; 0.112 mM for testosterone (inhibition of 2-hydroxyestradiol glucuronidation) [Homo sapiens]; 0.149 mM for androsterone (inhibition of troglitazone glucuronidation) [Homo sapiens]
KM: 0.136 mM for troglitazone [Homo sapiens, Rattus norvegicus]
Source tissue: liver [Homo sapiens, Rattus norvegicus]
Cloning: expressed in baculovirus-infected insect cells and human B-lymphoblastoid cells [Homo sapiens]

King, C.; Tang, W.; Ngui, J.; Tephly, T.; Braun, M. Characterization of rat and human UDP-glucuronosyltransferases responsible for the in vitro glucuronidation of diclofenac (2001), Toxicol. Sci., 61, 49-53.
Organisms: Homo sapiens, Rattus norvegicus
Protein: overview [Homo sapiens]
Substrates and products: diclofenac + UDPalpha-D-glucuronate -> UDP + ? (UGT2B7 active at high rate, recombinant UGT1A9 active at moderate rate, UGT1A6 and UGT2B15 active at low rates) [Homo sapiens]; diclofenac + UDPalpha-D-glucuronate -> UDP + ? (recombinant UGT2B1 displays moderate rate) [Rattus norvegicus]; morphine + UDP-glucuronate -> UDP + morphine 3,6-diglucuronide (substrate for UGT2B7) [Homo sapiens]; morphine + UDP-glucuronate -> UDP + morphine 3,6-diglucuronide (substrate for UGT2B1) [Rattus norvegicus]; opiates + UDPglucuronate -> opiates 6-O-glucuronides + UDP (substrate for UGT2B7) [Homo sapiens]
Inhibitors (-): diclofenac (inhibits the in vitro glucuronidation of morphine and codeine by liver microsomes) [Homo sapiens]; Dihydrocodeine [Homo sapiens]
KM: 0.007 mM for diclofenac (UGT2B1) [Rattus norvegicus]; 0.013 mM for diclofenac (liver microsomes) [Rattus norvegicus]; 0.013 mM for diclofenac (UGT2B7) [Homo sapiens]; 0.016 mM for diclofenac [Rattus norvegicus]; 0.016 mM for diclofenac (UGT1A9) [Homo sapiens]; 0.02 mM for diclofenac (liver microsomes) [Homo sapiens]
Localisation: microsome [Homo sapiens, Rattus norvegicus]
Source tissue: liver [Homo sapiens, Rattus norvegicus]

Radominska-Pandya, A.; Little, J.M.; Czernik, P.J. Human UDP-glucuronosyltransferase 2B7 (2001), Curr. Drug Metab., 2, 283-298.
Organisms: Homo sapiens, Rattus norvegicus
Protein: overview [Homo sapiens]
Substrates and products: 4-hydroxybiphenyl + UDP-glucuronate -> UDP + 4-hydroxybiphenyl 4-O-beta-D-glucuronide (UGT2B7H and UGT2B7Y inactive) [Homo sapiens]; androsterone + UDPglucuronate -> UDP + androsterone O-glucuronide [Rattus norvegicus]; androsterone + UDPglucuronate -> UDP + androsterone O-glucuronide (glucuronidated by HGT2B7H and HGT2B7Y) [Homo sapiens]; codeine + UDPglucuronate -> codeine-6-glucuronide + UDP (glucuronidated by HGT2B7H and HGT2B7Y) [Homo sapiens]; epitestosterone + UDP-glucuronate -> UDP + epitestosterone O-glucuronide (glucuronidated by HGT2B7H and HGT2B7Y) [Homo sapiens]; estriol + UDPglucuronate -> UDP + estriol-16 alpha-glucuronide [Homo sapiens]; Xenobiotic glucuronidation summarized [Homo sapiens, Rattus norvegicus]; 36 substrates for HGT2B7H and HGT2B7Y. HGT2B7 glucuronidates both hydroxyl and carboxyl functions of bile acids, retinols and hydroxylated fatty acids [Homo sapiens]; morphine + UDP-glucuronate -> UDP + morphine 3,6-diglucuronide [Rattus norvegicus]; morphine + UDP-glucuronate -> UDP + morphine 3,6-diglucuronide (glucuronidated by HGT2B7H and HGT2B7Y at 3 and 6 hydroxy positions) [Homo sapiens]
KM: Km values for all endogenous substrates for UGT2B7 range from 0.006 to 0.1 mM [Homo sapiens]
Specific activity: specific activity of several endogenous substrates by microsomal membranes for HK293 cells expressing UGT2B7 [Homo sapiens]
Localisation: endoplasmic reticulum [Homo sapiens, Rattus norvegicus]; nuclear envelope [Rattus norvegicus]; nuclear envelope (liver and intestine) [Homo sapiens]; nuclear membrane (liver: isoforms UGT22B7 and UGT1A6) [Homo sapiens]; nucleus (in liver isoforms UGT2B7 and UGT1A6) [Homo sapiens]
Source tissue: adrenal gland [Rattus norvegicus]; brain [Homo sapiens, Rattus norvegicus]; colon [Homo sapiens]; jejunum [Rattus norvegicus]; kidney [Homo sapiens, Rattus norvegicus]; liver [Homo sapiens, Rattus norvegicus]; small intestine [Homo sapiens, Rattus norvegicus]
Cloning: UGT2B7 expressed in COS-1 and COS-7 cells. UGT from both UGT1A and UGT1B families expressed in colon carcinoma cells Caco-2 [Homo sapiens]

Vallee, M.; Albert, C.; Beaudry, G.; Hum, D.W.; Belanger, A. Isolation and characterization of the monkey UDP-glucuronosyltransferase cDNA clone monUGT1A01 active on bilirubin and estrogens (2001), J. Steroid Biochem. Mol. Biol., 77, 239-249.
Organisms: Homo sapiens, Platyrrhini
Substrates and products: 2-hydroxyestradiol + UDP-glucuronate -> UDP + 2-hydroxyestradiol O-glucuronide [Platyrrhini]; 2-hydroxyestrone + UDPglucuronate -> 2-hydroxyestrone 2-O-glucuronide + UDP [Homo sapiens, Platyrrhini]; estradiol + UDPglucuronate -> UDP + estradiol O-glucuronide [Platyrrhini]
KM: 5 mM for 2-hydroxyestradiol [Platyrrhini]; 6 mM for 2-hydroxyestrone [Platyrrhini]; 13 mM for estradiol [Platyrrhini]
Localisation: microsome [Homo sapiens, Platyrrhini]
Molecular weight: 55000 Da (UGT1 proteins by Western Blot) [Homo sapiens, Platyrrhini]
Cloning: UGT1A1 expressed in HK-293 cells [Platyrrhini]; UGT1A1 expressed in HK293 cells [Homo sapiens]

Videira, P.; Fialho, A.; Geremia, R.A.; Breton, C.; Sa-Correia, I. Biochemical characterization of the beta-1,4-glucuronosyltransferase GelK in the gellan gum-producing strain Sphingomonas paucimobilis A.T.C.C. 31461 (2001), Biochem. J., 358, 457-464.
Organisms: Sphingomonas paucimobilis
Protein: produces gellan gum
Localisation: membrane (amino-half of GelK is involved in protein association to the membrane)
Molecular weight: 22600 Da (carboxyl region of the GelK protein); 26800 Da (amino region of the GelK protein); 41900 Da (GelK by SDS-PAGE)
Cloning: expressed in Escherichia coli BL21-DE3 cells